Left side:
- chloroethylene oxide [2-chlorooxirane]: CHEBI:29129; formula C2H3ClO, charge 0; SMILES ClC1CO1
- a 2'-deoxyadenosine in double-stranded DNA: GENERIC:17897; reactive part dAMP residue (CHEBI:90615)
Right side:
- a 1,N(6)-etheno-2'-deoxyadenosine in double-stranded DNA: GENERIC:17903; reactive part 1,N(6)-etheno-dAMP residue (CHEBI:189583)
- chloride: CHEBI:17996; formula Cl, charge -1; SMILES [Cl-]
- H2O [water]: CHEBI:15377; formula H2O, charge 0; SMILES O
- H(+) [hydron]: CHEBI:15378; formula H, charge 1; SMILES [H+]
Reaction SMILES (left to right): ClC1CO1.*O[C@H]1C[C@H](N2C=NC3=C2N=CN=C3N)O[C@@H]1COP(*)(=O)[O-]>>*O[C@H]1C[C@H](N2C=NC3=C2N=CN2/C=C\N=C\32)O[C@@H]1COP(*)(=O)[O-].[Cl-].[H]O[H].[H+]
Status: approved, chemically balanced.

Literature: PMID:1581532

These participants make up RHEA:83647: chloroethylene oxide + a 2'-deoxyadenosine in double-stranded DNA = a 1,N(6)-etheno-2'-deoxyadenosine in double-stranded DNA + chloride + H2O + H(+)
Comment: This reaction can occur spontaneously.
